Organism: Homo sapiens
Assembly: Heterooctamer

Components:
1. TRDC (T cell receptor delta constant, UniProt B7Z8K6), 1 copy
2. TRGC2 (T cell receptor gamma constant 2, UniProt P03986), 1 copy
3. CD3E (T-cell surface glycoprotein CD3 epsilon chain, UniProt P07766), 2 copies
4. CD3G (T-cell surface glycoprotein CD3 gamma chain, UniProt P09693), 2 copies
5. CD247 (T-cell surface glycoprotein CD3 zeta chain, UniProt P20963), 2 copies

Evidence: biological system reconstruction evidence based on inference from background scientific knowledge used in manual assertion (ECO:0005547)
References: PMID 31461748, PMID 23348415, PMID 28920588, PMID 30976362, PMID 16418397

Complex: Gamma-delta T cell receptor complex, TRGC2 variant
Complex Portal accession: CPX-6603
Also called: TR-CD3 complex; TRC; TCR-CD3 complex

Antigen-specific receptor on the cell surface of T lymphocytes essential to the immune response. While alpha-beta TCR (CPX-6482, CPX-6581) expressing T cells are more commonly found in peripheral blood, gamma-delta TCR-expressing T cells constitute the major subset of resident T cells in tissues bordering the external environment such as the dermis, the intestine, the lung and the uterus. Gamma-delta TCRs do not absolutely require classic antigen priming and clonal expansion in the thymus and appear to recognise microorganism-derived proteins and self-proteins (such as heat-shock proteins) without a requirement for antigen pre-processing or major-histocompatibility-complex (MHC) presentation of peptide epitopes. Some gamma-delta T-cell receptors recognise MHC class Ib molecules or structurally diverse and biologically unrelated compounds such as lipopeptides on cell surfaces. Activated cells produce cytokines (IFN-gamma, TNF-alpha, IL-17) and chemokines (RANTES, IP-10, lymphotactin), contributing to a rapid, innate-like immune response to a broad spectrum of pathogens during the initiation phase of the immune response. This rapid response bridges the transition from the innate to adaptive immune response. Each TCR possesses unique antigen specificity, determined by the antigen binding site created by the variable regions of the gamma and delta subunits (TRGC2, TRDC). Downstream signalling is activate by LCK (P06239) and FYN (P06241) kinases which phosphorylate the cytoplasmic immunoreceptor tyrosine-based activation motifs (ITAMs) of subunits CD3G, CD3E and CD247. As antigens only bind to the extracellular domains of the gamma and delta subunits and they do not possess ITAMs, information is probably relayed via the ITAMs of the cytoplasmic tails of the CD3 subunits. Gamma-delta TCRs appear to be more efficient in signalling than alpha-beta TCRs. This rapid and un-primed response by T cells expressing gamma-delta TCRs and IL-17 can also induce inflammatory diseases, autoimmunity (in particular psoriasis), and metastasis.

Properties: The gamma and delta subunits both contain extracellular constant and variable domains; the variable domains, with three hypervariable regions, are omitted from this entry as they are unique to each T cell. While all subunits have a single transmembrane domain and protrude into both the extracellular and cytoplasmic space, TRGC1 and TRDC contain very short cytoplasmic tails and CD247 a very short extracellular domain. The complex consists of 4 internal dimers: a TCRgamma-delta (TRGC2-TRDC) heterodimer, two CD3gamma-epsilon (CD3G-CD3E) heterodimers and a CD3zeta homodimer (CD247). Gamma-delta TCR-expressing T cells also contain a very small amount of gamma-delta TCRs with one CD3delta-epsilon (CD3D-CD3E) and one CD3gamma-epsilon (CD3G-CD3E) heterodimer, akin to the alpha-beta TCRs (CPX-6482, CPX-6581).

Gene Ontology: plasma membrane (GO:0005886); adaptive immune response (GO:0002250); T cell receptor signaling pathway (GO:0050852); antigen binding (GO:0003823); MHC class Ib receptor activity (GO:0032394); immunoglobulin receptor binding (GO:0034987); gamma-delta T cell receptor complex (GO:0042106)